Steroid biosynthesis
Bos taurus pathway, WikiPathways WP1024
This pathway was inferred from Homo sapiens pathway WP496 with a 94.0% conversion rate.
Classified as: steroid hormone biosynthetic pathway

Steroidogenesis is the biological process by which steroids are generated from cholesterol and transformed into other steroids.

Interactions:
- Cholesterol leads to Pregnenolone
- Pregnenolone leads to Progesterone (catalysed by HSD3B (HSD3B1))
- Pregnenolone leads to 17-alpha-OH-Pregnenolone (catalysed by CYP17A1)
- Progesterone leads to [Mineralocortocoid Synthesis]
- Progesterone leads to 17-alpha-OH-Progesterone (catalysed by CYP17A1)
- 17-alpha-OH-Progesterone leads to [Glucocortocoid Synthesis]
- 17-alpha-OH-Progesterone leads to Androstenedione (catalysed by Hydroxyprogesterone aldolase)
- Androstenedione leads to Estrone (catalysed by CPN1)
- Estrone <-> Estradiol (catalysed by ** (HSD17B4, HSD17B2, HSD17B1, HSD17B3, HSD17B7))
- 17-alpha-OH-Pregnenolone leads to 17-alpha-OH-Progesterone (catalysed by HSD3B (HSD3B1))
- 17-alpha-OH-Pregnenolone leads to dehydroepiandrosterone (catalysed by Hydroxyprogesterone aldolase)
- dehydroepiandrosterone leads to Androstenedione (catalysed by * (HSD3B (HSD3B1)))
- dehydroepiandrosterone leads to Androstenediol
- Androstenediol leads to Testosterone (catalysed by * (HSD3B (HSD3B1)))
- Testosterone <-> Androstenedione (catalysed by HSD3B (HSD3B1))
- Testosterone leads to Estradiol (catalysed by CPN1)
- Testosterone leads to Dihydrotestosterone (catalysed by F13B)

Genes and proteins (9): HSD17B4, HSD3B1, CPN1, HSD17B2, F13B, CYP17A1, HSD17B1, HSD17B3, HSD17B7

Metabolites: dehydroepiandrosterone (CAS 53-43-0), Estradiol (CAS 57-91-0), Progesterone (CAS 57-83-0), Androstenediol (HMDB0005849), Dihydrotestosterone (HMDB0002961), Testosterone (CAS 58-22-0), 17-alpha-OH-Pregnenolone (HMDB0000363), Estrone (CAS 53-16-7), Pregnenolone (CAS 145-13-1), 17-alpha-OH-Progesterone (HMDB0000374), Cholesterol (CAS 57-88-5), Androstenedione (CAS 63-05-8)

Linked pathways: Mineralocortocoid Synthesis; Glucocortocoid Synthesis
Diagram labels: * 3-beta-OH-delta-steroid DH & Steroid isomerase =; ** Estradiol-17-beta DH = DHB